MNXR186323: reaction in the MetaNetX namespace

Reaction: Alcohols (MNXM491162) + Flavin (MNXM729101) + H2O (WATER) = Reduced flavin (MNXM728242) + RH (MNXM730255) + O2 (MNXM735438)
Not balanced or not checked.
Compounds:
- Alcohols (MNXM491162; seedM:cpd22318), HO*, charge 0, SMILES [*]O[H]
- Flavin (MNXM729101; seedM:cpd11630), C12H9N4O2*, charge 0, SMILES [*]N1C2=CC(C)=C(C)C=C2N=C2C(=O)NC(=O)N=C21
- H2O (WATER; mnx:WATER), H2O, charge 0, SMILES [H]O[H]
- Reduced flavin (MNXM728242; seedM:cpd21035), C12H11N4O2*, charge 0, SMILES [*]N1C2=CC(C)=C(C)C=C2NC2C(=O)NC(=O)N=C21
- RH (MNXM730255; seedM:cpd11855), *, charge 0, SMILES [*]
- O2 (MNXM735438; chebi:15379), O2, charge 0, SMILES O=O

The same reaction in each source database:
- ModelSEED rxn45471: O2 + RH + Reduced flavin = H2O + H+ + Flavin + Alcohols
